MESDC2: innate immunity interactions
Curated in InnateDB. Organism: Homo sapiens.

- APP interacts with MESDC2 (physical association). protein array, PMID 21832049